Sialyl-3-paragloboside
KEGG glycan G00062
Also called: 3'-LM1; IV3-a-Neu5Ac-nLc4Cer; snLc4Cer; (Gal)2 (Glc)1 (GlcNAc)1 (Neu5Ac)1 (Cer)1

## Properties
Mass: 980.9 (Cer)
Composition: (Gal)2 (Glc)1 (GlcNAc)1 (Neu5Ac)1 (Cer)1

## Reactions
CMP-N-acetylneuraminate + Paragloboside <=> CMP + Sialyl-3-paragloboside (R06026, EC 2.4.3.6)
CMP-N-acetylneuraminate + Sialyl-3-paragloboside <=> CMP + 3',8'-LD1 (R06032, EC 2.4.3.8)
GDP-L-fucose + Sialyl-3-paragloboside <=> GDP + IV3NeuAc,III3Fuc-nLc4Cer (R06075, EC 2.4.1.65, 2.4.1.-)

## Pathways
Glycosphingolipid biosynthesis - lacto and neolacto series (map00601)
Metabolic pathways (map01100)

## Networks
Blood group carbohydrate antigen biosynthesis (nt06035)

## Classification
Lipids > SP  Sphingolipids > SP06 Acidic glycosphingolipids > SP0601 Gangliosides
Cancer-associated carbohydrates [br08441.html] > Glycosphingolipid

## Comment
Same as: C04936

## Cross-references
CCSD
GlyTouCan: G01767JJ
LIPIDMAPS: LMSP0601EF00
JCGGDB: JCGG-STR027108
GlycoEpitope: EP0076 EP0301 EP0304 EP0314

## References
Holmes EH et al. Synthesis of type 1 and 2 lacto series glycolipid antigens in human colonic adenocarcinoma and derived cell lines is due to activation of a normally unexpressed beta 1----3N-acetylglucosaminyltransferase. J Biol Chem 262:15649-58 (1987) PMID:2960671
Ideo H et al. Galectin-4 binds to sulfated glycosphingolipids and carcinoembryonic antigen in patches on the cell surface of human colon adenocarcinoma cells. J Biol Chem 280:4730-7 (2005) PMID:15546874
